cGAS-STING signaling pathway and its anti-tumor immune response
The cGAS-STING pathway and mitochondrial metabolism: from mechanistic insights to therapeutic potential in tumor. Kui Zhao, et al. J Transl Med. 2026;24(NA). PMC12930971, F1

cGAS-STING signaling pathway and its anti-tumor immune response. As a cytoplasmic DNA sensor, cGAS can recognize abnormal dsDNA from bacteria, tumor cells, and other sources. Upon recognition, cGAS catalyzes the synthesis of cGAMP from ATP and GTP. Subsequently, cGAMP activates the adaptor protein STING, inducing conformational changes, oligomerization, and trafficking from the endoplasmic reticulum to the Golgi apparatus. In the Golgi apparatus, STING further recruits and activates downstream signaling components, including TBK1 and IRF3. The activated IRF3 dimer then moves to the nucleus, where it induces the transcription of IFN-I and other inflammatory cytokines. The cGAS-STING signaling pathway promotes the maturation and migration of DCs, induces repolarization of TAMs, activates NK cells, and enhances infiltration of CTLs, thereby inducing anti-tumor immune responses. Furthermore, under conditions such as DNA damage, STING can also trigger inflammatory responses and anti-tumor immunity via non-canonical pathways. (Abbreviations: ATM: Ataxia telangiectasia mutated, cGAMP: 2’3’-cyclic GMP-AMP, cGAS: cyclic GMP-AMP Synthase, COP I/II: Coat Protein Complex I/II, CTLs: cytotoxic T lymphocytes, DCs: dendritic cells, dsDNA: Double-Stranded DNA, ER: Endoplasmic Reticulum, IFI16: Interferon gamma-inducible protein 16, IFN: Interferon, IRF3: Interferon Regulatory Factor 3, mtDNA: Mitochondrial DNA, NF-κB: nuclear factor kappa-B, NK cells: natural killer cells, PARP-1: Poly ADP-ribose polymerase 1, STING: Stimulator of Interferon Genes, TAM: tumor-associated macrophage, TBK1: TANK-Binding Kinase 1, TRAF6: TNF Receptor-Associated Factor 6, Ub: Ubiquitin)

Possible Homo sapiens genes, matched automatically to the figure's text: CGAS, TBK1, IRF3, IFI16, TRAF6, ATM
